Pathway figure: Systems-based framework to computationally describe putative transcription factors and signaling pathways regulating glycan biosynthesis
Paper: A systems-based framework to computationally describe putative transcription factors and signaling pathways regulating glycan biosynthesis. Theodore Groth, et al. Beilstein J Org Chem. 2021;17:1712-1724. PMC8313979, F3
Text mining of the figure suggests these Homo sapiens genes: ATF2, MAN1A2, MGAT1, JDP2, B3GNT5, PRDM1, B4GALT3, CHD2, CREB3L4, NDST1, MECP2, DSEL, CHST3, CHST11, UST, CSGALNACT1, MEF2C, IRF4, IRF5, RUNX3, ST8SIA4, FLI1, ST8SIA1, ST8SIA2, TCF7L2, FUT4, FUT7, TH, ADNP, CIITA, ST6GAL1, NFIC, MGAT5, TF

Caption: Summary of TFs enriched to glycosylation pathways for luminal and basal breast cancer: The TFs found to be enriched to glycosylation pathways and the glycogenes they regulate are shown in pink for luminal and orange for basal breast cancer. Note that some of the TFs shown above do not appear in the alluvial plots in the subsequent figures because they were not enriched to a signaling pathway in Reactome. The glycans synthesized by the enriched glycogenes are shown in SNFG format []. All figures were generated using DrawGlycan-SNFG [].
